hsa-miR-6761-5p
Homo sapiens, miRTarBase

Content: experimentally tested microRNA to target interactions; genes are those of the organism named

Weak evidence from HITS-CLIP, PMID 19536157 (3):
RAB40A LRIG2 CHCHD4

Weak evidence from HITS-CLIP, PMID 23313552 (3):
HSPA6, SLC2A1, EMC8

Weak evidence from HITS-CLIP, PMID 23706177 (1):
CEP57L1

Weak evidence from HITS-CLIP, PMID 23824327 (19):
- TMTC2 (transmembrane O-mannosyltransferase targeting cadherins 2)
- CD300E (CD300e molecule)
- IL17REL (interleukin 17 receptor E like)
- MRPS17 (mitochondrial ribosomal protein S17)
- IRAG1 (inositol 1,4,5-triphosphate receptor associated 1)
- TMEM59 (transmembrane protein 59)
- CRISPLD2 (cysteine rich secretory protein LCCL domain containing 2)
- SKAP2 (src kinase associated phosphoprotein 2)
- MGLL (monoglyceride lipase)
- PTCHD3 (patched domain containing 3 (gene/pseudogene))
- GMPS (guanosine monophosphate synthase)
- ZNF74 (zinc finger protein 74)
- NDUFA9 (NADH:ubiquinone oxidoreductase subunit A9)
- PRMT8 (protein arginine methyltransferase 8)
- HERPUD2 (HERPUD family member 2)
- SLC43A2 (solute carrier family 43 member 2)
- PPP1R15A (protein phosphatase 1 regulatory subunit 15A)
- DCTN3 (dynactin subunit 3)
- PDCL (phosducin like)

Weak evidence from HITS-CLIP, PMID 24906430 (1):
- NFAM1 (NFAT activating protein with ITAM motif 1)

Weak evidence from HITS-CLIP, PMID 27418678 (4):
CCDC170, LIN52, LRRC40, POLR3A

Weak evidence from PAR-CLIP, PMID 20371350 (12):
OTUD1, CHSY1, VCF1, VPS8, TMBIM4, ATP8B4, SLC16A1, MYL12B, SLC35G1, ZNF45, ZNF85, ROBO4

Weak evidence from PAR-CLIP, PMID 21572407 (9):
GATA6, TMCC1, PRKAB2, TXNIP, CLIP4, CSRNP3, APIP, YARS1, ZNF260

Weak evidence from PAR-CLIP, PMID 22012620 (3):
FCGR2A, FRK, TARS1

Weak evidence from PAR-CLIP, PMID 22100165 (6):
HLA-DOA, ASTN2, PLET1, KLHL32, ZDHHC2, HTR2A

Weak evidence from PAR-CLIP, PMID 22291592 (1):
- KREMEN1 (kringle containing transmembrane protein 1)

Weak evidence from PAR-CLIP, PMID 23446348 (6):
- H3C6 (H3 clustered histone 6)
- ONECUT2 (one cut homeobox 2)
- KLHL15 (kelch like family member 15)
- ZNF579 (zinc finger protein 579)
- ZSCAN25 (zinc finger and SCAN domain containing 25)
- SRSF4 (serine and arginine rich splicing factor 4)

Weak evidence from PAR-CLIP, PMID 23592263 (11):
- CHST11 (carbohydrate sulfotransferase 11)
- DPM2 (dolichyl-phosphate mannosyltransferase subunit 2, regulatory)
- GTF2F1 (general transcription factor IIF subunit 1)
- KLHL38 (kelch like family member 38)
- MAZ (MYC associated zinc finger protein)
- MXRA8 (matrix remodeling associated 8)
- NUCB1 (nucleobindin 1)
- PCSK9 (proprotein convertase subtilisin/kexin type 9)
- PTMA (prothymosin alpha)
- SLC2A14 (solute carrier family 2 member 14)
- TXNDC5 (thioredoxin domain containing 5)

Weak evidence from PAR-CLIP, PMID 24398324 (2):
LAMTOR1, SCARB2

Weak evidence from PAR-CLIP, PMID 26701625 (13):
- ARHGDIA (Rho GDP dissociation inhibitor alpha)
- BCL2L12 (BCL2 like 12)
- CAPNS1 (calpain small subunit 1)
- CDKN1A (cyclin dependent kinase inhibitor 1A)
- COPZ1 (coat protein complex I subunit zeta 1)
- GLIS2 (GLIS family zinc finger 2)
- KLF13 (KLF transcription factor 13)
- MEF2D (myocyte enhancer factor 2D)
- MIDN (midnolin)
- NIBAN2 (niban apoptosis regulator 2)
- PALD1 (phosphatase domain containing paladin 1)
- TYRO3 (TYRO3 protein tyrosine kinase)
- WNT16 (Wnt family member 16)

Weak evidence from PAR-CLIP, PMID 27292025 (14):
- GPR173 (G protein-coupled receptor 173)
- SRRM4 (serine/arginine repetitive matrix 4)
- NDUFB11 (NADH:ubiquinone oxidoreductase subunit B11)
- NCKIPSD (NCK interacting protein with SH3 domain)
- RIMBP3C (RIMS binding protein 3C)
- FAM227A (family with sequence similarity 227 member A)
- ADSL (adenylosuccinate lyase)
- MYBL2 (MYB proto-oncogene like 2)
- SKP1 (S-phase kinase associated protein 1)
- SPON2 (spondin 2)
- ZNF141 (zinc finger protein 141)
- TMEM184B (transmembrane protein 184B)
- IRAK2 (interleukin 1 receptor associated kinase 2)
- CDK6 (cyclin dependent kinase 6)
